TUT1 (terminal uridylyl transferase 1, U6 snRNA-specific)
Signalling relations curated in SPIKE. Organism: Homo sapiens.

- Upstream: ATR regulates (effect not stated) TUT1 by phosphorylation. Stokes et al (Comb Lab) [Stokes 2007, PMID 18077418]
- Upstream: ATM regulates (effect not stated) TUT1 by phosphorylation [Matsuoka 2007, PMID 17525332]